Impact of SV40 ST on the Notch, Wnt, and Hedgehog Pathways
Cross-platform expression profiling demonstrates that SV40 small tumor antigen activates Notch, Hedgehog, and Wnt signaling in human cells. Mohamed Ali-Seyed, et al. BMC Cancer. 2006;6:54-54. PMC1420312, F5

Impact of SV40 ST on the Notch, Wnt, and Hedgehog Pathways. Schematics of the Notch, Wnt, and Hedgehog pathways are shown. Genes with significantly increased mRNA's in HEK-TERST cells compared to HEK-TERV cells are shown in red, while genes significantly decreased are shown in green. Sets of downstream targets of the Wnt pathway are grouped in boxes, as are sets of c-myc downstream targets. Activation of the Hedgehog pathway due to increased HIP, SMO, and GLI2 levels results in increased Wnt ligand expression. Activation of Wnt signaling increases c-myc, activating and repressing multiple downstream target genes. Wnt pathway activation also feeds back to activate expression of Notch ligands such as DLL1.

Candidate Homo sapiens genes, from OCR of the figure and alias matching: DKK1, WNT11, DLL1, JAG1, WNT5B, SHH, WNT7A, NOTCH2, CDH5, FZD7, LRP1, CTNNB1, SMO, JUP, APC, SOX7, BCL9, GLI2, TLE4, SMAD3, HDAC1, MMP7, MMP3, CLDN1, MT-CO2, FN1, CD44, LEF1, WT1, ID2, AK2, FBN2, ANGPT1, DDX18, PSAT1, SPN, BOP1, DUSP6, ANXA4, OAS1, GLG1, ICAM1, GBP2, TSPAN7
Candidate Mus musculus genes, from OCR of the figure and alias matching: Dkk1, Wnt11, Dll1, Jag1, Wnt5b, Shh, Wnt7a, Notch2, Cdh5, Fzd7, Lrp1, Ctnnb1, Smo, Jup, Apc, Sox7, Bcl9, Gli2, Tle4, Smad3, Hdac1, Mmp7, Mmp3, Cldn1, mt-Co2, Fn1, Cd44, Lef1, Wt1, Id2, Myc, Ak2, Fbn2, Angpt1, Ddx18, Psat1, Spn, Bop1, Dusp6, Anxa4, Glg1, Icam1, Gbp2, Tspan7
